decanal + NAD(+) + H2O = decanoate + NADH + 2 H(+)
Rhea reaction RHEA:44104

Participants:
- decanal: CHEBI:31457; formula C10H20O, charge 0; SMILES CCCCCCCCCC=O
- NAD(+) [NAD(1−)]: CHEBI:57540; formula C21H26N7O14P2, charge -1; SMILES NC(=O)c1ccc[n+]([C@@H]2O[C@H](COP(=O)([O-])OP(=O)([O-])OC[C@H]3O[C@@H](n4cnc5c(N)ncnc54)[C@H](O)[C@@H]3O)[C@@H](O)[C@H]2O)c1
- H2O [water]: CHEBI:15377; formula H2O, charge 0; SMILES O
- decanoate: CHEBI:27689; formula C10H19O2, charge -1; SMILES CCCCCCCCCC(=O)[O-]
- NADH [NADH(2−)]: CHEBI:57945; formula C21H27N7O14P2, charge -2; SMILES NC(=O)C1=CN([C@@H]2O[C@H](COP(=O)([O-])OP(=O)([O-])OC[C@H]3O[C@@H](n4cnc5c(N)ncnc54)[C@H](O)[C@@H]3O)[C@@H](O)[C@H]2O)C=CC1
- 2 x H(+) [hydron]: CHEBI:15378; formula H, charge 1; SMILES [H+]
Reaction SMILES (left to right): [H]C(=O)CCCCCCCCC.NC(=O)C1=CC=C[N+]([C@@H]2O[C@H](COP(=O)([O-])OP(=O)([O-])OC[C@H]3O[C@@H](N4C=NC5=C4N=CN=C5N)[C@H](O)[C@@H]3O)[C@@H](O)[C@H]2O)=C1.[H]O[H]>>CCCCCCCCCC(=O)[O-].NC(=O)C1=CN([C@@H]2O[C@H](COP(=O)([O-])OP(=O)([O-])OC[C@H]3O[C@@H](N4C=NC5=C4N=CN=C5N)[C@H](O)[C@@H]3O)[C@@H](O)[C@H]2O)C=CC1.[H+].[H+]
Status: approved, chemically balanced.
Gene Ontology function: GO:0052814 medium-chain fatty aldehyde dehydrogenase (NAD+) activity
Cross-references: MetaCyc RXN-16653
Specific form of: a medium-chain fatty aldehyde + NAD(+) + H2O = a medium-chain fatty acid + NADH + 2 H(+) (RHEA:69763)

Enzymes curated in Swiss-Prot (21 proteins, 13 organisms):
- Escherichia coli (strain K12): astD, N-succinylglutamate 5-semialdehyde dehydrogenase (P76217; experimental; PMID:15808744)
- Homo sapiens (Human): ALDH1A1, Aldehyde dehydrogenase 1A1 (P00352; physiological direction left-to-right; experimental; PMID:36966166); ALDH3A1, Aldehyde dehydrogenase 3A1 (P30838; physiological direction left-to-right; experimental; PMID:36966166); ALDH3A2, Aldehyde dehydrogenase family 3 member A2 (P51648; experimental; PMID:18035827, PMID:9133646)
- Bos taurus (Bovine): ALDH3A1, Aldehyde dehydrogenase 3A1 (P30907; physiological direction left-to-right; by similarity); ALDH1A1, Aldehyde dehydrogenase 1A1 (P48644; physiological direction left-to-right; by similarity)
- Canis lupus familiaris (Dog) (Canis familiaris): ALDH3A1, Aldehyde dehydrogenase 3A1 (A3RF36; physiological direction left-to-right; by similarity)
- Equus caballus (Horse): ALDH1A1, Aldehyde dehydrogenase 1A1 (P15437; physiological direction left-to-right; by similarity)
- Gallus gallus (Chicken): ALDH1A1, Aldehyde dehydrogenase 1A1 (P27463; physiological direction left-to-right; by similarity)
- Macaca fascicularis (Crab-eating macaque) (Cynomolgus monkey): ALDH3A2, Aldehyde dehydrogenase family 3 member A2 (Q60HH8; by similarity); ALDH1A1, Aldehyde dehydrogenase 1A1 (Q8HYE4; physiological direction left-to-right; by similarity)
- Mesocricetus auratus (Golden hamster): ALDH1A1, Aldehyde dehydrogenase 1A1 (P86886; physiological direction left-to-right; by similarity)
- Mus musculus (Mouse): Aldh1a1, Aldehyde dehydrogenase 1A1 (P24549; physiological direction left-to-right; by similarity); Aldh3a1, Aldehyde dehydrogenase 3A1 (P47739; physiological direction left-to-right; by similarity); Aldh3a2, Aldehyde dehydrogenase family 3 member A2 (P47740; by similarity)
- Oryctolagus cuniculus (Rabbit): ALDH1A1, Aldehyde dehydrogenase 1A1 (Q8MI17; physiological direction left-to-right; by similarity)
- Ovis aries (Sheep): ALDH1A1, Aldehyde dehydrogenase 1A1 (P51977; physiological direction left-to-right; by similarity)
- Pongo abelii (Sumatran orangutan) (Pongo pygmaeus abelii): ALDH3A2, Aldehyde dehydrogenase family 3 member A2 (Q5RF60; by similarity)
- Rattus norvegicus (Rat): Aldh3a1, Aldehyde dehydrogenase 3A1 (P11883; physiological direction left-to-right; by similarity); Aldh3a2, Aldehyde dehydrogenase family 3 member A2 (P30839; by similarity); Aldh1a1, Aldehyde dehydrogenase 1A1 (P51647; physiological direction left-to-right; by similarity)

Literature: PMID:18035827, PMID:15808744
